A KEGG ortholog group

Functional classification
* KEGG Orthology (KO) > Brite Hierarchies > Protein families: genetic information processing > Chaperones and folding catalysts
* Chaperones and folding catalysts > Other chaperones and cochaperones > Others

Name of this ortholog: phosducin
KEGG ortholog K08327
Symbol: PDC

Genes in model organisms
* Homo sapiens (human): PDC
* Mus musculus (house mouse): Pdc
* Rattus norvegicus (rat): Pdc
* Danio rerio (zebrafish): pdca, pdcb

Cross-references
* GO: 0005095

References
* Zhu X and Craft CM. Modulation of CRX transactivation activity by phosducin isoforms. Mol Cell Biol 20:5216-26 (2000) doi:10.1128/mcb.20.14.5216-5226.2000
